Sodium chloride (JP18/USP)
KEGG drug D02056
Also called: Adsorbanac (TN)

Properties
* Formula: Cl. Na
* Exact mass: 57.9586
* Mol weight: 58.44

Efficacy
* Pharmaceutic aid (tonicity agent), Replenisher (electrolyte), Supplement (sodium chloride)

Products
* 0.9% SODIUM CHLORIDE (HF Acquisition Co LLC), 0.9% SODIUM CHLORIDE (HF Acquisition Co LLC), 0.9% SODIUM CHLORIDE (HF Acquisition Co LLC), 0.9% SODIUM CHLORIDE (HF Acquisition Co LLC), BACTERIOSTATIC SODIUM CHLORIDE (HF Acquisition Co LLC), BACTERIOSTATIC SODIUM CHLORIDE (HF Acquisition Co LLC), BACTERIOSTATIC SODIUM CHLORIDE (Henry Schein), BACTERIOSTATIC SODIUM CHLORIDE (Hospira), BACTERIOSTATIC SODIUM CHLORIDE (Medical Purchasing Solutions), BACTERIOSTATIC SODIUM CHLORIDE (ProPharma Distribution), SODIUM CHLORIDE (Asclemed USA), SODIUM CHLORIDE (B. Braun Medical), SODIUM CHLORIDE (B. Braun Medical), SODIUM CHLORIDE (B. Braun Medical), SODIUM CHLORIDE (B. Braun Medical), SODIUM CHLORIDE (B. Braun Medical), SODIUM CHLORIDE (B. Braun Medical), SODIUM CHLORIDE (B. Braun Medical), SODIUM CHLORIDE (Baxter Healthcare Company), SODIUM CHLORIDE (Baxter Healthcare Corporation), SODIUM CHLORIDE (Baxter Healthcare Corporation), SODIUM CHLORIDE (Baxter Healthcare Corporation), SODIUM CHLORIDE (Baxter Healthcare Corporation), SODIUM CHLORIDE (Baxter Healthcare Corporation), SODIUM CHLORIDE (Baxter Healthcare Corporation), SODIUM CHLORIDE (Baxter Healthcare Corporation), SODIUM CHLORIDE (Baxter Healthcare Corporation), SODIUM CHLORIDE (Baxter Healthcare Corporation), SODIUM CHLORIDE (Baxter Healthcare Corporation), SODIUM CHLORIDE (Baxter Healthcare Corporation), SODIUM CHLORIDE (Baxter Healthcare Corporation), SODIUM CHLORIDE (Cardinal Health 107), SODIUM CHLORIDE (HF Acquisition Co LLC), SODIUM CHLORIDE (HF Acquisition Co LLC), SODIUM CHLORIDE (HF Acquisition Co LLC), SODIUM CHLORIDE (Henry Schein), SODIUM CHLORIDE (Hospira), SODIUM CHLORIDE (Hospira), SODIUM CHLORIDE (Hospira), SODIUM CHLORIDE (Hospira), SODIUM CHLORIDE (ICU Medical), SODIUM CHLORIDE (ICU Medical), SODIUM CHLORIDE (Liebel-Flarsheim Company LLC), SODIUM CHLORIDE (Medefil), SODIUM CHLORIDE (Medical Purchasing Solutions), SODIUM CHLORIDE (Medical Purchasing Solutions), SODIUM CHLORIDE (ProPharma Distribution), SODIUM CHLORIDE (Sportpharm), SODIUM CHLORIDE FOR IRRIGATION (B. Braun Medical); 0.9% SODIUM CHLORIDE (HF Acquisition Co LLC), 0.9% SODIUM CHLORIDE (HF Acquisition Co LLC), 3% SODIUM CHLORIDE (Becton Dickinson and Company), BACTERIOSTATIC SODIUM CHLORIDE (Fresenius Kabi USA), SODIUM CHLORIDE (BECTON DICKINSON AND COMPANY), SODIUM CHLORIDE (Becton Dickinson and Company), SODIUM CHLORIDE (Becton Dickinson and Company), SODIUM CHLORIDE (Becton Dickinson and Company), SODIUM CHLORIDE (CODAN US CORPORATION), SODIUM CHLORIDE (Cardinal Health 107), SODIUM CHLORIDE (Fresenius Kabi USA), SODIUM CHLORIDE (Fresenius Kabi USA), SODIUM CHLORIDE (Fresenius Kabi USA), SODIUM CHLORIDE (Fresenius Kabi USA), SODIUM CHLORIDE (Fresenius Kabi USA), SODIUM CHLORIDE (Fresenius Kabi USA), SODIUM CHLORIDE (Fresenius Kabi USA), SODIUM CHLORIDE (Fresenius Kabi USA), SODIUM CHLORIDE (Fresenius Kabi USA), SODIUM CHLORIDE (Fresenius Kabi USA), SODIUM CHLORIDE (Fresenius Kabi USA), SODIUM CHLORIDE (Fresenius Kabi USA), SODIUM CHLORIDE (Fresenius Kabi USA), SODIUM CHLORIDE (Fresenius Kabi USA), SODIUM CHLORIDE (Fresenius Kabi USA), SODIUM CHLORIDE (Fresenius Medical Care Renal Therapies Group), SODIUM CHLORIDE (Fresenius Medical Care de Mexico), SODIUM CHLORIDE (Henry Schein), SODIUM CHLORIDE (Henry Schein), SODIUM CHLORIDE (Hikma Pharmaceuticals USA), SODIUM CHLORIDE (LABORATORIOS GRIFOLS SA), SODIUM CHLORIDE (Nephron SC), SODIUM CHLORIDE (Nextgen Pharmaceuticals LLC), SODIUM CHLORIDE (Nexus Pharmaceuticals LLC), SODIUM CHLORIDE (SOLA Pharmaceuticals), SODIUM CHLORIDE (Spectra Medical Deviecs)

Classification
* Anatomical Therapeutic Chemical (ATC) classification > A ALIMENTARY TRACT AND METABOLISM > A12 MINERAL SUPPLEMENTS > A12C OTHER MINERAL SUPPLEMENTS > A12CA Sodium > A12CA01 Sodium chloride
* Anatomical Therapeutic Chemical (ATC) classification > B BLOOD AND BLOOD FORMING ORGANS > B05 BLOOD SUBSTITUTES AND PERFUSION SOLUTIONS > B05C IRRIGATING SOLUTIONS > B05CB Salt solutions > B05CB01 Sodium chloride
* Anatomical Therapeutic Chemical (ATC) classification > B BLOOD AND BLOOD FORMING ORGANS > B05 BLOOD SUBSTITUTES AND PERFUSION SOLUTIONS > B05X I.V. SOLUTION ADDITIVES > B05XA Electrolyte solutions > B05XA03 Sodium chloride
* USP drug classification > Electrolytes/Minerals/Metals/Vitamins > Electrolyte/ Mineral Replacement > Sodium
* Therapeutic category of drugs in Japan > 3  Agents affecting metabolism > 33  Blood and body fluid agents > 331  Blood substitutes > 3311  Physiological salines
* Therapeutic category of drugs in Japan > 3  Agents affecting metabolism > 33  Blood and body fluid agents > 331  Blood substitutes > 3319  Others
* Therapeutic category of drugs in Japan > 7  Agents not mainly for therapeutic purpose > 71  Dispensing medicines > 719  Miscellaneous > 7190  Miscellaneous
* Classification of Japanese OTC drugs > Agents for ophthalmologic use > 65 Artificial tear
* Classification of Japanese OTC drugs > Other (not belonging to any other category) > 85 Other (not belonging to any other category)
* Risk category of Japanese OTC drugs > Third-class OTC drugs > Inorganic and organic chemicals > Sodium chloride
* Drugs listed in the Japanese Pharmacopoeia > Chemicals

Comment
* Same as: C13563
* Therapeutic category: 3311 3319 7190
* ATC code: A12CA01 B05CB01 B05XA03
* Product: D02056<JP/US>
* Product (mixture): D04109<JP> D04113<JP> D04114<JP> D04424<JP> D04981<JP> D05329<JP/US> D05352<JP> D07703<JP> D08810<JP> D08814<JP> D08816<JP> D11174<JP> D11552<US>

Cross-references
* CAS: 7647-14-5
* PubChem: 7849118
* ChEBI: 26710
* NIKKAJI: J44.029I
